Organism: Rattus norvegicus
Source: CORUM
Cell line: brain
Purification: pull down
Reference: PMID 10692452

Subunits (5):
- Amph (amphiphysin): Amphiphysin
- Ap2a2 (adaptor related protein complex 2 subunit alpha 2): AP-2 complex subunit alpha-2 
- Ap2m1 (adaptor related protein complex 2 subunit mu 1): AP-2 complex subunit mu 
- Epn1 (Epsin 1): Epsin-1 
- Snap91 (synaptosome associated protein 91): Clathrin coat assembly protein AP180

Complex: Epsin-clathrin complex
AP-2, clathrin, amphiphysin, eps15, and beta -arrestin, epsin form a multivalent protein network that probably influences the endocytic process.
Functions: endocytosis; cytoplasm
